Thermodynamics of the reactions of _-phosphoglucomutase (EC 5.4.2.6), NIST TECRDB

-D-glucose 1-phosphate(aq) =-D-glucose 6-phosphate(aq)
  Ben-Zvi R.; Schramm M.; J. Biol. Chem.; 236 2186 (1961). Method: enzymatic assay. Buffer: histidine (0.001 mol dm-3).
  - K' 24, T 310.15 K, pH 6.5, rating B
-D-glucose 1-phosphate(aq) =-D-glucose 6-phosphate(aq)
  Belocopitow E.; Marechal L.R.; Eur. J. Biochem.; 46 631 (1974). Method: spectrophotometry. Buffer: Hepes (0.050 mol dm-3).
  - K' 28.6, T 310.15 K, pH 7, rating B
-D-glucose 1-phosphate(aq) =-D-glucose 6-phosphate(aq)
  Oesterhelt C.; Schnarrenberger C.; Gross W.; Plant Sci.; 121 19 (1996). Method: enzymatic assay and spectrophotometry. Buffer: Tris (0.050 mol dm-3) + HCl.
  - K' 3.7, T 298.15 K, pH 7, rating B